Compound: 2-Oxoglutarate (part 1 of 2)
KEGG compound C00026
Also called: Oxoglutaric acid; 2-Ketoglutaric acid; alpha-Ketoglutaric acid

Properties
- Formula: C5H6O5
- Exact mass: 146.0215
- Mol weight: 146.10

Reactions
- 2 L-Glutamate + 2 Oxidized ferredoxin <=> L-Glutamine + 2-Oxoglutarate + 2 Reduced ferredoxin + 2 H+ (R00021, EC 1.4.7.1)
- 2 L-Glutamate + NAD+ <=> L-Glutamine + 2-Oxoglutarate + NADH + H+ (R00093, EC 1.4.1.14)
- 2 L-Glutamate + NADP+ <=> L-Glutamine + 2-Oxoglutarate + NADPH + H+ (R00114, EC 1.4.1.13)
- L-Glutamate + NAD+ + H2O <=> 2-Oxoglutarate + Ammonia + NADH + H+ (R00243, EC 1.4.1.14, 1.4.1.2)
- L-Glutamate + NADP+ + H2O <=> 2-Oxoglutarate + Ammonia + NADPH + H+ (R00248, EC 1.4.1.13, 1.4.1.3)
- L-Glutamate + Oxygen + H2O <=> 2-Oxoglutarate + Ammonia + Hydrogen peroxide (R00250, EC 1.4.3.11)
- L-Alanine + 2-Oxoglutarate <=> Pyruvate + L-Glutamate (R00258, EC 2.6.1.2)
- 2,5-Dioxopentanoate + NADP+ + H2O <=> 2-Oxoglutarate + NADPH + H+ (R00264, EC 1.2.1.26, 1.2.1.3)
- 2-Oxoglutarate + CoA + NADP+ <=> Succinyl-CoA + CO2 + NADPH + H+ (R00265)
- Isocitrate + NADP+ <=> 2-Oxoglutarate + CO2 + NADPH + H+ (R00267, EC 1.1.1.42)
- Oxalosuccinate <=> 2-Oxoglutarate + CO2 (R00268, EC 1.1.1.42)
- 2-Oxoglutaramate + H2O <=> 2-Oxoglutarate + Ammonia (R00269, EC 3.5.1.111, 3.5.1.3)
- 2-Oxoglutarate + Ammonia <=> 4-Oxoglutaramate + H2O (R00270)
- Acetyl-CoA + H2O + 2-Oxoglutarate <=> (R)-2-Hydroxybutane-1,2,4-tricarboxylate + CoA (R00271, EC 2.3.3.14)
- 2-Oxoglutarate <=> Succinate semialdehyde + CO2 (R00272, EC 4.1.1.71)
- D-Glutamate + H2O + Oxygen <=> 2-Oxoglutarate + Ammonia + Hydrogen peroxide (R00279, EC 1.4.3.15, 1.4.3.7)
- (S)-2-Hydroxyglutarate + Acceptor <=> 2-Oxoglutarate + Reduced acceptor (R00298, EC 1.1.99.2)
- L-Aspartate + 2-Oxoglutarate <=> Oxaloacetate + L-Glutamate (R00355, EC 2.6.1.1)
- Glycine + 2-Oxoglutarate <=> Glyoxylate + L-Glutamate (R00372, EC 2.6.1.4, 2.6.1.44)
- L-Lysine + 2-Oxoglutarate <=> L-2-Aminoadipate 6-semialdehyde + L-Glutamate (R00457, EC 2.6.1.36)
- 2-Hydroxy-3-oxoadipate + CO2 <=> 2-Oxoglutarate + Glyoxylate (R00474, EC 2.2.1.5)
- Nopaline + NADP+ + H2O <=> L-Arginine + 2-Oxoglutarate + NADPH + H+ (R00563, EC 1.5.1.19)
- 2-Oxoglutarate + Thiamin diphosphate <=> 3-Carboxy-1-hydroxypropyl-ThPP + CO2 (R00621, EC 1.2.4.2)
- L-Ornithine + 2-Oxoglutarate <=> L-Glutamate 5-semialdehyde + L-Glutamate (R00667, EC 2.6.1.13)
- L-Ornithine + 2-Oxoglutarate <=> Delta1-Pyrroline-5-carboxylate + L-Glutamate + H2O (R00668, EC 2.6.1.13)
- L-Tryptophan + 2-Oxoglutarate <=> Indolepyruvate + L-Glutamate (R00684, EC 2.6.1.27)
- L-Phenylalanine + 2-Oxoglutarate <=> Phenylpyruvate + L-Glutamate (R00694, EC 2.6.1.1, 2.6.1.5)
- Isocitrate + NAD+ <=> 2-Oxoglutarate + CO2 + NADH + H+ (R00709, EC 1.1.1.286, 1.1.1.41)
- N6-(L-1,3-Dicarboxypropyl)-L-lysine + NAD+ + H2O <=> L-Lysine + 2-Oxoglutarate + NADH + H+ (R00715, EC 1.5.1.7)
- N6-(L-1,3-Dicarboxypropyl)-L-lysine + NADP+ + H2O <=> L-Lysine + 2-Oxoglutarate + NADPH + H+ (R00716, EC 1.5.1.8)
- L-Tyrosine + 2-Oxoglutarate <=> 3-(4-Hydroxyphenyl)pyruvate + L-Glutamate (R00734, EC 2.6.1.1, 2.6.1.5)
- L-Cysteine + 2-Oxoglutarate <=> Mercaptopyruvate + L-Glutamate (R00895, EC 2.6.1.1, 2.6.1.3)
- L-Cysteine + 2-Oxoglutarate <=> Mercaptopyruvate + Glutamate (R00896, EC 2.6.1.1)
- beta-Alanine + 2-Oxoglutarate <=> 3-Oxopropanoate + L-Glutamate (R00908, EC 2.6.1.120, 2.6.1.19)
- L-Leucine + 2-Oxoglutarate <=> 4-Methyl-2-oxopentanoate + L-Glutamate (R01090, EC 2.6.1.42, 2.6.1.6)
- D-Alanine + 2-Oxoglutarate <=> Pyruvate + D-Glutamate (R01148, EC 2.6.1.21)
- Putrescine + 2-Oxoglutarate <=> 4-Aminobutyraldehyde + L-Glutamate (R01155, EC 2.6.1.29, 2.6.1.82)
- L-Histidine + 2-Oxoglutarate <=> Imidazol-5-yl-pyruvate + L-Glutamate (R01161, EC 2.6.1.38)
- 2 Reduced ferredoxin + Succinyl-CoA + CO2 + 2 H+ <=> 2 Oxidized ferredoxin + 2-Oxoglutarate + CoA (R01197, EC 1.2.7.11, 1.2.7.3)
- L-Valine + 2-Oxoglutarate <=> 3-Methyl-2-oxobutanoic acid + L-Glutamate (R01214, EC 2.6.1.42, 2.6.1.6)
- L-Proline + 2-Oxoglutarate + Oxygen <=> Hydroxyproline + Succinate + CO2 (R01252, EC 1.14.11.2, 1.14.11.57)
- 2-Oxo acid + L-Glutamate <=> alpha-Amino acid + 2-Oxoglutarate (R01339)
- Thymine + 2-Oxoglutarate + Oxygen <=> 5-Hydroxymethyluracil + Succinate + CO2 (R01412, EC 1.14.11.6)
- Pyridoxamine phosphate + 2-Oxoglutarate <=> Pyridoxal phosphate + D-Glutamate (R01580, EC 2.6.1.54)
- D-Phenylalanine + 2-Oxoglutarate <=> Phenylpyruvate + D-Glutamate (R01582, EC 2.6.1.21)
- N-Methyl-2-oxoglutaramate + H2O <=> Methylamine + 2-Oxoglutarate (R01587, EC 3.5.1.36)
- 4-Aminobutanoate + 2-Oxoglutarate <=> Succinate semialdehyde + L-Glutamate (R01648, EC 2.6.1.19)
- Taurine + 2-Oxoglutarate <=> Sulfoacetaldehyde + L-Glutamate (R01684, EC 2.6.1.55)
- 2-Oxoglutarate + Enzyme N6-(lipoyl)lysine <=> [Dihydrolipoyllysine-residue succinyltransferase] S-succinyldihydrolipoyllysine + CO2 (R01700, EC 1.2.4.2)
- Deoxyuridine + 2-Oxoglutarate + Oxygen <=> Uridine + Succinate + CO2 (R01879, EC 1.14.11.3)
- L-2-Aminoadipate + 2-Oxoglutarate <=> 2-Oxoadipate + L-Glutamate (R01939, EC 2.6.1.39)
- L-Kynurenine + 2-Oxoglutarate <=> 4-(2-Aminophenyl)-2,4-dioxobutanoate + L-Glutamate (R01956, EC 2.6.1.7)
- 3,4-Dihydroxy-L-phenylalanine + 2-Oxoglutarate <=> 3-(3,4-Dihydroxyphenyl)pyruvate + L-Glutamate (R02077, EC 2.6.1.49)
- Taxifolin + 2-Oxoglutarate + Oxygen <=> Quercetin + Succinate + CO2 + H2O (R02160, EC 1.14.20.6)
- L-Isoleucine + 2-Oxoglutarate <=> (S)-3-Methyl-2-oxopentanoic acid + L-Glutamate (R02199, EC 2.6.1.42)
- 5-Aminopentanoate + 2-Oxoglutarate <=> 5-Oxopentanoate + L-Glutamate (R02274, EC 2.6.1.48)
- N-Acetylornithine + 2-Oxoglutarate <=> N-Acetyl-L-glutamate 5-semialdehyde + L-Glutamate (R02283, EC 2.6.1.11)
- 4-Trimethylammoniobutanoate + 2-Oxoglutarate + Oxygen <=> Carnitine + Succinate + CO2 (R02397, EC 1.14.11.1)
- L-Cysteate + 2-Oxoglutarate <=> 3-Sulfopyruvate + L-Glutamate (R02433, EC 2.6.1.1)
- Naringenin + 2-Oxoglutarate + Oxygen <=> Dihydrokaempferol + Succinate + CO2 (R02444, EC 1.14.11.9)
- Naringenin + 2-Oxoglutarate + Oxygen <=> Apigenin + Succinate + CO2 + H2O (R02445, EC 1.14.20.5)
- Deoxyuridine + 2-Oxoglutarate + Oxygen <=> Deoxyribonolactone + Uracil + Succinate + CO2 (R02486, EC 1.14.11.10)
- 3-Sulfino-L-alanine + 2-Oxoglutarate <=> 3-Sulfinylpyruvate + L-Glutamate (R02619, EC 2.6.1.1)
- 5-Hydroxy-L-tryptophan + 2-Oxoglutarate <=> 5-Hydroxyindolepyruvate + L-Glutamate (R02700, EC 2.6.1.27)
- dTDP-4-acetamido-4,6-dideoxy-D-glucose + 2-Oxoglutarate + CoA <=> dTDP-4-oxo-6-deoxy-D-glucose + L-Glutamate + Acetyl-CoA (R02772, EC 2.6.1.33)
- dTDP-4-amino-4,6-dideoxy-D-glucose + 2-Oxoglutarate <=> dTDP-4-oxo-6-deoxy-D-glucose + L-Glutamate (R02773, EC 2.6.1.33)
- Gibberellin A1 + 2-Oxoglutarate + Oxygen <=> Gibberellin A8 + Succinate + CO2 (R03008, EC 1.14.11.13)
- Gibberellin A20 + 2-Oxoglutarate + Oxygen <=> Gibberellin A1 + Succinate + CO2 (R03009, EC 1.14.11.15)
- L-Norleucine + 2-Oxoglutarate <=> 2-Oxohexanoic acid + L-Glutamate (R03053, EC 2.6.1.67)
- Cephalosporin C + 2-Oxoglutarate <=> (7R)-7-(5-Carboxy-5-oxopentanoyl)aminocephalosporinate + D-Glutamate (R03063, EC 2.6.1.74)
- Aromatic amino acid + 2-Oxoglutarate <=> Aromatic oxo acid + L-Glutamate (R03120, EC 2.6.1.57)
- Dihydrokaempferol + 2-Oxoglutarate + Oxygen <=> Kaempferol + Succinate + CO2 + H2O (R03126, EC 1.14.20.6)
- 3,5-Diiodo-L-tyrosine + 2-Oxoglutarate <=> 3,5-Diiodo-4-hydroxyphenylpyruvate + L-Glutamate (R03207, EC 2.6.1.24)
- Procollagen L-proline + 2-Oxoglutarate + Oxygen <=> Procollagen trans-3-hydroxy-L-proline + Succinate + CO2 (R03218, EC 1.14.11.7)
- Procollagen L-proline + 2-Oxoglutarate + Oxygen <=> Procollagen trans-4-hydroxy-L-proline + Succinate + CO2 (R03219, EC 1.14.11.2)
- (S)-3-Hydroxybutanoate + 2-Oxoglutarate <=> Acetoacetate + (R)-2-Hydroxyglutarate (R03225, EC 1.1.99.24)
- L-Histidinol phosphate + 2-Oxoglutarate <=> 3-(Imidazol-4-yl)-2-oxopropyl phosphate + L-Glutamate (R03243, EC 2.6.1.9)
- 4-Hydroxy-L-glutamate + 2-Oxoglutarate <=> 4-Hydroxy-2-oxoglutarate + L-Glutamate (R03266, EC 2.6.1.23)
- Protein lysine + 2-Oxoglutarate + Oxygen <=> Procollagen 5-hydroxy-L-lysine + Succinate + CO2 (R03376, EC 1.14.11.4)
- N6,N6,N6-Trimethyl-L-lysine + 2-Oxoglutarate + Oxygen <=> (3S)-3-Hydroxy-N6,N6,N6-trimethyl-L-lysine + Succinate + CO2 (R03451, EC 1.14.11.8)
- 2-Hydroxyglutarate + FAD <=> 2-Oxoglutarate + FADH2 (R03534, EC 1.1.99.2)
- Eriodictyol + 2-Oxoglutarate + Oxygen <=> Luteolin + Succinate + CO2 + H2O (R03590, EC 1.14.20.5)
- Eriodictyol + 2-Oxoglutarate + Oxygen <=> Taxifolin + Succinate + CO2 (R03640, EC 1.14.11.9)
- Oripavine + 2-Oxoglutarate + Oxygen <=> Morphinone + Formaldehyde + Succinate + CO2 (R03698, EC 1.14.11.31)
- (6S)-Hydroxyhyoscyamine + 2-Oxoglutarate + Oxygen <=> Scopolamine + Succinate + CO2 + H2O (R03737, EC 1.14.20.13)
- Gibberellin A44 diacid + 2-Oxoglutarate + Oxygen <=> Gibberellin A19 + Succinate + CO2 + H2O (R03806, EC 1.14.11.12)
- Gibberellin A19 + 2 2-Oxoglutarate + 2 Oxygen <=> Gibberellin A20 + 3 CO2 + 2 Succinate + H2O (R03807, EC 1.14.11.12)
- Gibberellin A20 + 2-Oxoglutarate + Oxygen <=> Gibberellin A29 + Succinate + CO2 (R03809, EC 1.14.11.13)
- L-Hyoscyamine + 2-Oxoglutarate + Oxygen <=> (6S)-Hydroxyhyoscyamine + Succinate + CO2 (R03812, EC 1.14.11.11)
- (3S,4S)-3-Hydroxytetradecane-1,3,4-tricarboxylate + CoA <=> Lauroyl-CoA + H2O + 2-Oxoglutarate (R03859, EC 2.3.3.4)
- Triiodothyronine + 2-Oxoglutarate <=> 3,5,3'-Triiodothyropyruvate + L-Glutamate (R03952, EC 2.6.1.26)
- 6-Acetamido-3-aminohexanoate + 2-Oxoglutarate <=> 6-Acetamido-3-oxohexanoate + L-Glutamate (R04028, EC 2.6.1.65)
- N6-Acetyl-L-lysine + 2-Oxoglutarate <=> 6-Acetamido-2-oxohexanoate + L-Glutamate (R04029, EC 2.6.1.65)
- 3-Phosphonopyruvate + L-Glutamate <=> 2-Amino-3-phosphonopropanoate + 2-Oxoglutarate (R04051, EC 2.6.1.-)
- Peptide L-aspartate + 2-Oxoglutarate + Oxygen <=> Peptide 3-hydroxy-L-aspartate + Succinate + CO2 (R04073, EC 1.14.11.16)
- 3-Hydroxy-L-kynurenine + 2-Oxoglutarate <=> 4-(2-Amino-3-hydroxyphenyl)-2,4-dioxobutanoate + L-Glutamate (R04171, EC 2.6.1.7)
- O-Phospho-L-serine + 2-Oxoglutarate <=> 3-Phosphonooxypyruvate + L-Glutamate (R04173, EC 2.6.1.52)
- L-3-Aminoisobutanoate + 2-Oxoglutarate <=> (S)-Methylmalonate semialdehyde + L-Glutamate (R04188, EC 2.6.1.22)
- N2-Succinyl-L-ornithine + 2-Oxoglutarate <=> N-Succinyl-L-glutamate 5-semialdehyde + L-Glutamate (R04217, EC 2.6.1.81)
- D-4-Hydroxyphenylglycine + 2-Oxoglutarate <=> 4-Hydroxyphenylglyoxylate + L-Glutamate (R04234, EC 2.6.1.72)
- L-threo-3-Methylaspartate + 2-Oxoglutarate <=> Methyloxaloacetate + L-Glutamate (R04269)
- cis-3,4-Leucopelargonidin + 2-Oxoglutarate + Oxygen <=> Pelargonidin + Succinate + CO2 + 2 H2O (R04276, EC 1.14.20.4)
- S-(4-Bromophenyl)-L-cysteine + 2-Oxoglutarate <=> 3-[(4-Bromophenyl)sulfanyl]-2-oxopropanoate + L-Glutamate (R04338, EC 2.6.1.75)
- dTDP-4-amino-4,6-dideoxy-D-galactose + 2-Oxoglutarate <=> dTDP-4-oxo-6-deoxy-D-glucose + L-Glutamate (R04438, EC 2.6.1.59)
- N6-Acetyl-LL-2,6-diaminoheptanedioate + 2-Oxoglutarate <=> N-Acetyl-L-2-amino-6-oxopimelate + L-Glutamate (R04467, EC 2.6.1.-)
- N-Succinyl-LL-2,6-diaminoheptanedioate + 2-Oxoglutarate <=> N-Succinyl-2-L-amino-6-oxoheptanedioate + L-Glutamate (R04475, EC 2.6.1.17)
- UDP-2-acetamido-4-amino-2,4,6-trideoxy-alpha-D-glucose + 2-Oxoglutarate <=> UDP-2-acetamido-4-dehydro-2,6-dideoxyglucose + L-Glutamate (R04529, EC 2.6.1.34)
- Cyanidin + Succinate + CO2 + 2 H2O <=> Leucocyanidin + 2-Oxoglutarate + Oxygen + H+ (R05036, EC 1.14.20.4)
- Delphinidin + Succinate + CO2 + 2 H2O <=> Leucodelphinidin + 2-Oxoglutarate + Oxygen + H+ (R05037, EC 1.14.20.4)
- Pentahydroxyflavanone + 2-Oxoglutarate + Oxygen <=> Dihydromyricetin + Succinate + CO2 (R05039, EC 1.14.11.9)
- L-erythro-4-Hydroxyglutamate + 2-Oxoglutarate <=> (4R)-4-Hydroxy-2-oxoglutarate + L-Glutamate (R05052, EC 2.6.1.1, 2.6.1.23)
- O-Phospho-4-hydroxy-L-threonine + 2-Oxoglutarate <=> 2-Oxo-3-hydroxy-4-phosphobutanoate + L-Glutamate (R05085, EC 2.6.1.52)
- Gibberellin A53 + 2-Oxoglutarate + Oxygen <=> Gibberellin A44 diacid + Succinate + CO2 (R05097, EC 1.14.11.12)
- Thebaine + 2-Oxoglutarate + Oxygen <=> Neopinone + Formaldehyde + Succinate + CO2 (R05126, EC 1.14.11.31)
- Thebaine + 2-Oxoglutarate + Oxygen <=> Oripavine + Formaldehyde + Succinate + CO2 (R05127, EC 1.14.11.32)
- Deacetylcephalosporin C + H2O + 2 Succinate + 2 CO2 <=> Penicillin N + 2 2-Oxoglutarate + 2 Oxygen (R05228)
- Deacetylcephalosporin C + Succinate + CO2 <=> Deacetoxycephalosporin C + 2-Oxoglutarate + Oxygen (R05229, EC 1.14.11.26)
- Penicillin N + 2-Oxoglutarate + Oxygen <=> Deacetoxycephalosporin C + Succinate + CO2 + H2O (R05301, EC 1.14.20.1)
- O-Carbamoyl-deacetylcephalosporin C + 2-Oxoglutarate + Oxygen <=> 7a-Hydroxy-O-carbamoyl-deacetylcephalosporin C + Succinate + CO2 (R05302)
- Taurine + 2-Oxoglutarate + Oxygen <=> Sulfite + Aminoacetaldehyde + Succinate + CO2 (R05320, EC 1.14.11.17)
- 2,4-Dichlorophenoxyacetate + 2-Oxoglutarate + Oxygen <=> 2,4-Dichlorophenol + Glyoxylate + Succinate + CO2 (R05419, EC 1.14.11.-)
- Deoxyguanidinoproclavaminic acid + 2-Oxoglutarate + Oxygen <=> Guanidinoproclavaminic acid + Succinate + CO2 (R05466, EC 1.14.11.21)
- Proclavaminic acid + Oxygen + 2-Oxoglutarate <=> Dihydroclavaminic acid + CO2 + Succinate + H2O (R05468, EC 1.14.11.21)
- Dihydroclavaminic acid + Oxygen + 2-Oxoglutarate <=> Clavaminic acid + Succinate + CO2 + H2O (R05469, EC 1.14.11.21)
- 4-Chlorophenoxyacetate + 2-Oxoglutarate + Oxygen <=> 4-Chlorophenol + Glyoxylate + Succinate + CO2 (R05493, EC 1.14.11.-)
- 6-Aminohexanoate + 2-Oxoglutarate <=> Adipate semialdehyde + L-Glutamate (R05507, EC 2.6.1.116)
- Phytanoyl-CoA + 2-Oxoglutarate + Oxygen <=> 2-Hydroxyphytanoyl-CoA + Succinate + CO2 (R05722, EC 1.14.11.18)
- Leucocyanidin + 2-Oxoglutarate + Oxygen <=> Taxifolin + Succinate + CO2 + H2O (R05723, EC 1.14.20.4)
- Pyridoxamine + 2-Oxoglutarate <=> Pyridoxal + D-Glutamate (R05839, EC 2.6.1.54)
- Desacetoxyvindoline + 2-Oxoglutarate + Oxygen <=> Deacetylvindoline + Succinate + CO2 (R05857, EC 1.14.11.20)
- Gibberellin A12 + 2-Oxoglutarate + Oxygen <=> Gibberellin A15 open lactone + Succinate + CO2 (R06322, EC 1.14.11.12)
- Gibberellin A15 open lactone + 2-Oxoglutarate + Oxygen <=> Gibberellin A24 + Succinate + CO2 + H2O (R06323, EC 1.14.11.12)
- Gibberellin A24 + 2-Oxoglutarate + Oxygen <=> Gibberellin A36 + Succinate + CO2 (R06335)
- Gibberellin A9 + 2-Oxoglutarate + Oxygen <=> Gibberellin A4 + Succinate + CO2 (R06336, EC 1.14.11.15)
- Gibberellin A9 + 2-Oxoglutarate + Oxygen <=> Gibberellin A51 + Succinate + CO2 (R06337, EC 1.14.11.13)
- Gibberellin A4 + 2-Oxoglutarate + Oxygen <=> Gibberellin A34 + Succinate + CO2 (R06338, EC 1.14.11.13)
- dTDP-3-oxo-6-deoxy-D-glucose + L-Glutamate <=> dTDP-3-amino-3,6-dideoxy-D-glucose + 2-Oxoglutarate (R06423, EC 2.6.1.89)
- dTDP-3-oxo-4,6-dideoxy-D-glucose + L-Glutamate <=> dTDP-3-amino-3,4,6-trideoxy-D-glucose + 2-Oxoglutarate (R06426, EC 2.6.1.106)
- Dihydromyricetin + 2-Oxoglutarate + Oxygen <=> Myricetin + Succinate + CO2 + H2O (R06539, EC 1.14.20.6)
- cis-3,4-Leucopelargonidin + 2-Oxoglutarate + Oxygen <=> Dihydrokaempferol + Succinate + CO2 + H2O (R06540, EC 1.14.20.4)
- Pentahydroxyflavanone + 2-Oxoglutarate + Oxygen <=> Tricetin + Succinate + CO2 + H2O (R06551, EC 1.14.20.5)
- UDP-3-ketoglucose + L-Glutamate <=> UDP-kanosamine + 2-Oxoglutarate (R06586, EC 2.6.1.-)
- dTDP-3,4-dioxo-2,6-dideoxy-D-glucose + L-Glutamate <=> dTDP-3-amino-2,3,6-trideoxy-4-keto-D-glucose + 2-Oxoglutarate (R06631, EC 2.6.1.-)
- 3,5-Dihydroxy-phenylglycine + 2-Oxoglutarate <=> 3,5-Dihydroxyphenylglyoxylate + L-Glutamate (R06634, EC 2.6.1.103)
- L-Glutamate + L-Aspartate 4-semialdehyde <=> 2-Oxoglutarate + L-2,4-Diaminobutanoate (R06977, EC 2.6.1.76)
- Gibberellin A44 + 2-Oxoglutarate + Oxygen <=> Gibberellin A19 + Succinate + CO2 (R07184, EC 1.14.11.12)
- 2'-Deoxymugineic acid + 2-Oxoglutarate + Oxygen <=> Mugineic acid + Succinate + CO2 (R07185, EC 1.14.11.24)
- Mugineic acid + 2-Oxoglutarate + Oxygen <=> 3-Epihydroxymugineic acid + Succinate + CO2 (R07186, EC 1.14.11.25)
- 2'-Deoxymugineic acid + 2-Oxoglutarate + Oxygen <=> 3-Epihydroxy-2'-deoxymugineic acid + Succinate + CO2 (R07187, EC 1.14.11.25)
- alpha,omega-Diamine + 2-Oxoglutarate <=> omega-Aminoaldehyde + L-Glutamate (R07275, EC 2.6.1.29)
- L-Arogenate + 2-Oxoglutarate <=> Prephenate + L-Glutamate (R07276, EC 2.6.1.79)
- Nicotianamine + 2-Oxoglutarate <=> 3''-Deamino-3''-oxonicotianamine + L-Glutamate (R07277, EC 2.6.1.80)
- (2S)-Flavanone + 2-Oxoglutarate + Oxygen <=> (2R,3R)-Dihydroflavonol + Succinate + CO2 (R07329, EC 1.14.11.9)
- Leucocyanidin + 2-Oxoglutarate + Oxygen <=> cis-Dihydroquercetin + Succinate + CO2 + H2O (R07366, EC 1.14.20.4)
- Flavanone + 2-Oxoglutarate + Oxygen <=> Flavone + Succinate + CO2 + H2O (R07367, EC 1.14.20.5)
- Dihydroflavonol + 2-Oxoglutarate + Oxygen <=> Flavonol + Succinate + CO2 + H2O (R07368, EC 1.14.20.6)
- 4-Methylthio-2-oxobutanoic acid + L-Glutamate <=> L-Methionine + 2-Oxoglutarate (R07396, EC 2.6.1.5, 2.6.1.57)
- LL-2,6-Diaminoheptanedioate + 2-Oxoglutarate <=> 2,3,4,5-Tetrahydrodipicolinate + L-Glutamate + H2O (R07613, EC 2.6.1.83)
- UDP-L-Ara4O + L-Glutamate <=> UDP-L-Ara4N + 2-Oxoglutarate (R07659, EC 2.6.1.87)
- Liquiritigenin + 2-Oxoglutarate + Oxygen <=> 7,4'-Dihydroxyflavone + Succinate + CO2 + H2O (R07712, EC 1.14.20.5)
- Pinocembrin + 2-Oxoglutarate + Oxygen <=> Pinobanksin + Succinate + CO2 (R07993, EC 1.14.11.9)
- Liquiritigenin + 2-Oxoglutarate + Oxygen <=> Garbanzol + Succinate + CO2 (R07996, EC 1.14.11.9)
- Butin + 2-Oxoglutarate + Oxygen <=> Fustin + Succinate + CO2 (R07997, EC 1.14.11.9)
- Ectoine + 2-Oxoglutarate + Oxygen <=> 5-Hydroxyectoine + Succinate + CO2 (R08050, EC 1.14.11.55)
- Pinocembrin + 2-Oxoglutarate + Oxygen <=> Chrysin + Succinate + CO2 + H2O (R08081, EC 1.14.20.5)
- Pinobanksin + 2-Oxoglutarate + Oxygen <=> Galangin + Succinate + CO2 + H2O (R08082, EC 1.14.20.6)
- Isochorismate + 2-Oxoglutarate <=> 2-Succinyl-5-enolpyruvyl-6-hydroxy-3-cyclohexene-1-carboxylate + CO2 (R08165, EC 2.2.1.9)
- 2-Hydroxyglutarate + NAD+ <=> 2-Oxoglutarate + NADH + H+ (R08198, EC 1.1.1.95)
- ATP + 2-Oxoglutarate + HCO3- <=> ADP + Orthophosphate + Oxalosuccinate (R08201, EC 6.4.1.7)
- 2-Oxoglutarate + Acetyl-CoA <=> trans-Homoaconitate + CoA (R08213)
- Isoniazid + 2-Oxoglutarate <=> Isoniazid alpha-ketoglutaric acid + H2O (R08254)
- 2-Oxoglutarate + CoA + NAD+ <=> Succinyl-CoA + CO2 + NADH + H+ (R08549, EC 1.2.1.105)
- 5-Hydroxymethyluracil + 2-Oxoglutarate + Oxygen <=> Uracil 5-carbaldehyde + Succinate + CO2 + H2O (R08610, EC 1.14.11.6)
- Uracil 5-carbaldehyde + 2-Oxoglutarate + Oxygen <=> Uracil 5-carboxylate + Succinate + CO2 (R08611, EC 1.14.11.6)
- Neamine + 2-Oxoglutarate <=> 6'-Dehydro-6'-oxoparomamine + L-Glutamate (R08897, EC 2.6.1.93)
- Neomycin C + 2-Oxoglutarate <=> 6'''-Deamino-6'''-oxoneomycin C + L-Glutamate (R08903, EC 2.6.1.95)
- dTDP-4-oxo-2,3,6-trideoxy-D-glucose + L-Glutamate <=> dTDP-4-amino-2,3,4,6-tetradeoxy-D-glucose + 2-Oxoglutarate (R08931, EC 2.6.1.110)
- DIBOA-glucoside + 2-Oxoglutarate + Oxygen <=> TRIBOA-glucoside + Succinate + CO2 (R08972, EC 1.14.11.59)
- L-Arginine + 2-Oxoglutarate + Oxygen <=> beta-Hydroxyarginine + Succinate + CO2 (R09363, EC 1.14.11.41)
- Codeine + 2-Oxoglutarate + Oxygen <=> Morphine + Formaldehyde + Succinate + CO2 (R09402, EC 1.14.11.32)
